Category: Optic Atrophy, Hereditary, Leber
Organism: Homo sapiens
Source: DisGeNet, disease

Members (14):
- IL1A, IL1B, LRAT, MT-ATP6, MT-CYB, MT-ND1, MT-ND2, MT-ND4, MT-ND4L, MT-ND5, MT-ND6, NDUFS2, PTGS1, RPE65